SynGO synapse annotation of Rabep1
Organism: Mus musculus
Type: Gene Ontology causal activity model
Rationale: Figure 6:"cLTD treatment induced a significant decrease in GluA1 intensity within the synaptic areas both upon EGFP and Rabaptin-5 wt overexpression but not in Rabaptin-5 S407A expressing neurons (Figure 6A,B). Our data thus provide evidence that phosphorylation of Rabaptin-5 at serine 407 regulates basal and activity-induced AMPAR endocytosis most probably downstream of PKD." Author summary of presented data; "PKD is activated downstream of NMDA and AMPA receptor signaling and promotes AMPAR endocytosis probably via regulating Rab5 activity through Rabaptin-5". Experimental description: M&M: "Primary cultures of embryonic hippocampal cells were prepared from CD1 mice on embryonic day E17.5-E18.5." "EGFP-Rabaptin-5 wild type and EGFP-Rabaptin-5 S407A25 were kindly provided by Alex Toker, Beth Israel Deaconess Center, Harvard Medical School."
Gene products: Rabep1

Annotated activities:
1. activity of Rabep1 [cell-based assay, confocal microscopy, over expression analysis: PMID 34564930]
   part of: regulation of postsynaptic neurotransmitter receptor internalization (occurs in glutamatergic synapse (part of hippocampal formation)) [PMID 34564930]